Participants:
- a globoside Gb3Cer [α-D-galactosyl-(1→4)-β-D-galactosyl-(1→4)-β-D-glucosyl-(1↔1)-ceramide]: CHEBI:88154; formula C22H37NO18R2, charge 0; SMILES *C(=O)N[C@@H](CO[C@@H]1O[C@H](CO)[C@@H](O[C@@H]2O[C@H](CO)[C@H](O[C@H]3O[C@H](CO)[C@H](O)[C@H](O)[C@H]3O)[C@H](O)[C@H]2O)[C@H](O)[C@H]1O)[C@@H](*)O
- H2O [water]: CHEBI:15377; formula H2O, charge 0; SMILES O
- a lysoGb3 [α-D-galactosyl-(1→4)-β-D-galactosyl-(1→4)-β-D-glucosylsphingoid base]: CHEBI:228803; formula C21H39NO17R, charge 1; SMILES *[C@@H](O)[C@@H]([NH3+])CO[C@@H]1O[C@H](CO)[C@@H](O[C@@H]2O[C@H](CO)[C@H](O[C@H]3O[C@H](CO)[C@H](O)[C@H](O)[C@H]3O)[C@H](O)[C@H]2O)[C@H](O)[C@H]1O
- a fatty acid [fatty acid anion]: CHEBI:28868; formula CO2R, charge -1; SMILES *C(=O)[O-]
Reaction SMILES (left to right): *C(=O)N[C@@H](CO[C@@H]1O[C@H](CO)[C@@H](O[C@@H]2O[C@H](CO)[C@H](O[C@H]3O[C@H](CO)[C@H](O)[C@H](O)[C@H]3O)[C@H](O)[C@H]2O)[C@H](O)[C@H]1O)[C@@H](*)O.[H]O[H]>>*[C@@H](O)[C@@H]([NH3+])CO[C@@H]1O[C@H](CO)[C@@H](O[C@@H]2O[C@H](CO)[C@H](O[C@H]3O[C@H](CO)[C@H](O)[C@H](O)[C@H]3O)[C@H](O)[C@H]2O)[C@H](O)[C@H]1O.*C(=O)[O-]
Status: approved, chemically balanced.

Enzymes curated in Swiss-Prot (1 proteins, 1 organisms):
- Homo sapiens (Human): ASAH1, Acid ceramidase (Q13510; physiological direction left-to-right; experimental; PMID:26898341)

Literature: PMID:26898341

These participants make up RHEA:78451: a globoside Gb3Cer + H2O = a lysoGb3 + a fatty acid
General form of 1 reaction(s):
- a globoside Gb3Cer (d18:1(4E)) + H2O = a lysoGb3(d18:1(4E)) + a fatty acid (RHEA:78447)
